Organism: Homo sapiens

Receptors in cell-cell communication lists:
LILRB2 (Leukocyte immunoglobulin-like receptor subfamily B member 2): listed by CellPhoneDB (via LIANA), CellPhoneDB v5, Cellinker (via LIANA), ConnectomeDB2025, ICELLNET v2, LIANA consensus, LRdb, NicheNet v2, OmniPath ligrecextra, connectomeDB2020; ligand-receptor; HLA recognition; plasma membrane ligand; PMID 19124746
CEACAM5 (Cell adhesion molecule CEACAM5): listed by CellChatDB (via LIANA), CellChatDB v2, CellPhoneDB (via LIANA), LIANA consensus, NicheNet v2; CEACAM signalling; cell-cell contact; PMID 24104458

Ligand: CD1D
Protein name: Antigen-presenting glycoprotein CD1d